beta-D-GlcNAc-(1->2)-alpha-L-Rha-(1->2)-alpha-L-Rha-(1->4)-alpha-D-Glc-(1->3)-alpha-D-GalNAc-PP-Und (cpd47279) in ModelSEED biochemistry

formula C89H146N2O30P2, charge -2, mass 1786.075; SMILES CC(=O)N[C@H]1[C@H](O[C@H]2[C@H](O[C@H]3[C@H](O[C@H]4[C@H](O)[C@@H](O)[C@@H](O[C@H]5[C@@H](O)[C@@H](CO)O[C@H](OP(=O)([O-])OP(=O)([O-])OC/C=C(/C)CC/C=C(/C)CC/C=C(/C)CC/C=C(/C)CC/C=C(/C)CC/C=C(/C)CC/C=C(/C)CC/C=C(/C)CC/C=C(\C)CC/C=C(\C)CCC=C(C)C)[C@@H]5NC(C)=O)O[C@@H]4CO)O[C@@H](C)[C@H](O)[C@H]3O)O[C@@H](C)[C@H](O)[C@H]2O)O[C@H](CO)[C@@H](O)[C@@H]1O; InChIKey SUHFZWQPUMGVLI-JJXJIMKSSA-L

Synonyms: N-acetyl-beta-D-glucosaminyl-(1->2)-alpha-L-rhamnopyranosyl-(1->2)-alpha-L-rhamnopyranosyl-(1->4)-alpha-D-glucopyranosyl-(1->3)-N-acetyl-alpha-D-galactosaminyl-diphospho-ditrans,octacis-undecaprenol

MetaCyc CPD-23931

Formed in:
- H+ [outside] + beta-D-GlcNAc-(1->2)-alpha-L-Rha-(1->2)-alpha-L-Rha-(1->4)-alpha-D-Glc-(1->3)-alpha-D-GalNAc-PP-Und [inside] <=> H+ [inside] + beta-D-GlcNAc-(1->2)-alpha-L-Rha-(1->2)-alpha-L-Rha-(1->4)-alpha-D-Glc-(1->3)-alpha-D-GalNAc-PP-Und [outside] (rxn59294)
- UDP-N-acetylglucosamine + alpha-L-Rha-(1->2)-alpha-L-Rha-(1->4)-alpha-D-Glc-(1->3)-alpha-D-GalNAc-PP-Und <=> UDP + H+ + beta-D-GlcNAc-(1->2)-alpha-L-Rha-(1->2)-alpha-L-Rha-(1->4)-alpha-D-Glc-(1->3)-alpha-D-GalNAc-PP-Und (rxn60220)
Consumed in:
- 2 beta-D-GlcNAc-(1->2)-alpha-L-Rha-(1->2)-alpha-L-Rha-(1->4)-alpha-D-Glc-(1->3)-alpha-D-GalNAc-PP-Und <=> H+ + Bactoprenyl diphosphate + Escherichia coli serotype O:51/Salmonella enterica serotype O:57 O antigen (rxn59076)